Pathway figure: PRIP regulates thermogenesis in brown adipocytes
Paper: Phospholipase C-related catalytically inactive protein can regulate obesity, a state of peripheral inflammation. Yosuke Yamawaki, et al. Jpn Dent Sci Rev. 2017 Feb;53(1):18-24. PMC5390332, F4
Automatic matches of the figure's words to Mus musculus gene names (unchecked): Dio2, Ucp1, Tag

Caption: PRIP regulates thermogenesis in brown adipocytes. Sympathetic nerve stimulation enhances receptor-mediated PKA activation in brown adipocytes. PKA induces UCP1 activation through at least two pathways. (i) PKA facilitates the phosphorylation of HSL and perilipin, which promotes lipolysis. The resulting FFAs enhance UCP1 enzymatic activation and Ucp1 gene expression through PPAR-mediated PGC1α activation (the pathway represented by the solid arrows). (ii) PKA also induces phosphorylation of CREB and p38 MAPK, which activate PGC1α and DIO2. Consequently, Ucp1 gene expression and activity are elevated. Prip gene ablation (dotted line) leads to elevation of HSL phosphorylation-mediated lipolytic cascades followed by FFA-mediated UCP1-induced heat production. CREB, cAMP response element-binding protein; DIO2, type II iodothyronine 5′-deiodinase; Encircled Ps, phosphoproteins; FFA, free fatty acid; HSL, hormone-sensitive lipase; PKA, cAMP-dependent protein kinase; p38-MAPK, p38 mitogen-activated protein kinase; PGC1α, peroxisome proliferator-activated receptor γ co-activator 1α; PPase, protein phosphatase; PPAR, peroxisome proliferator-activated receptor; PRIP, phospholipase C-related catalytically inactive protein; TAG, triglyceride; UCP1, uncoupling protein 1.
